Selective delivery of ITCs to bladder on oral consumption and modulation of cellular targets by ITCs in BC cells and tissues
Cruciferous vegetables, isothiocyanates, and prevention of bladder cancer. Omkara L. Veeranki, et al. Curr Pharmacol Rep. 2015 Aug;1(4):272-282. PMC4530997, Figure 1

Selective delivery of ITCs to bladder on oral consumption and modulation of cellular targets by ITCs in BC cells and tissues. a, ITCs after oral administration are rapidly metabolized via mercapturic acid pathway, and the metabolites which are carriers of ITCs are excreted and concentrated in the urine. GST, Glutathione-S-transferase; GT, γ-glutamyltranspeptidase; CG, cysteinylglycinase; AT, N-acetyltransferase. The organ sites for ITC metabolism have not been fully investigated. b, ITCs modulate many proteins that are important for cancer growth and progression.

Text mining of the figure suggests these Homo sapiens genes: SF, CDC25C, PBC2, EGFR
